TCTN2
Organism: Homo sapiens
Protein name: Tectonic-2

Ligands in cell-cell communication lists:
- EFNB2 (Ephrin-B2): listed by Cellinker (via LIANA), NicheNet v2
- TCTN1 (Tectonic-1): listed by Cellinker (via LIANA), NicheNet v2